# References for The Cyclic oligonucleotide-based Antiphage Signaling System (CBASS) Family (TC 1.B.97)

Duncan-Lowey, B., N.K. McNamara-Bordewick, N. Tal, R. Sorek, and P.J. Kranzusch. (2021). Effector-mediated membrane disruption controls cell death in CBASS antiphage defense. Mol. Cell 81: 5039-5051.e5.